Pnrc1: innate immunity interactions
Curated in InnateDB. Organism: Mus musculus.

- Pnrc1 interacts with Irf8 (physical association; Pnrc1 dna). chromatin immunoprecipitation array, macrophage, ascites, PMID 21731497